Pentose phosphate pathway in Methanococcus aeolicus (strain ATCC BAA-1280 / DSM 17508 / OCM 812 / Nankai-3)

Class: Carbohydrate degradation

Sub-pathway: D-ribose 5-phosphate from D-ribulose 5-phosphate (non-oxidative stage)
Step 1 of 1: Ribose-5-phosphate isomerase A, gene rpiA (Maeo_0737), UniProt A6UUZ8, EC 5.3.1.6
  aldehydo-D-ribose 5-phosphate = D-ribulose 5-phosphate [RHEA:14657]
  Function: Catalyzes the reversible conversion of ribose-5-phosphate to ribulose 5-phosphate.
  Evidence for the pathway: by sequence model

Sub-pathway: D-glyceraldehyde 3-phosphate and beta-D-fructose 6-phosphate from D-ribose 5-phosphate and D-xylulose 5-phosphate (non-oxidative stage)
Step 2 of 3: Transaldolase, gene tal (Maeo_0278), UniProt A6UTP5, EC 2.2.1.2
  D-sedoheptulose 7-phosphate + D-glyceraldehyde 3-phosphate = D-erythrose 4-phosphate + beta-D-fructose 6-phosphate [RHEA:17053]
  Location: Cytoplasm
  Function: Transaldolase involved in the non-oxidative phase in the pentose phosphate pathway. Catalyzes the reversible conversion of sedoheptulose-7-phosphate and D-glyceraldehyde 3-phosphate into erythrose-4-phosphate and beta-D-fructose 6-phosphate. Transaldolase is important for the balance of metabolites in the pentose-phosphate pathway.
  Evidence for the pathway: by sequence model
